IRS4 interferes with BMP signal transduction and functions as a novel regulator of BMP signalling and myogenesis
IRS4, a novel modulator of BMP/Smad and Akt signalling during early muscle differentiation. Gina Dörpholz, et al. Sci Rep. 2017;7:8778. PMC5562708, F7

IRS4 interferes with BMP signal transduction and functions as a novel regulator of BMP signalling and myogenesis. IRS4 interacts with BMPRII in a ligand independent manner and affects BMP signalling outcomes. Presence of IRS4 in cells results in reduced Smad1 protein levels, while Smad5 levels are unaffected. This is due to enhanced poly-ubiquitination and subsequent proteasomal degradation of Smad1, which consequently results in reduced transcriptional activity of BMP Smads. In addition, IRS4 provokes activation of the PI3K/Akt signalling axis. Both, the IRS4-dependent inhibition of BMP/Smad signalling and the IRS4-mediated Akt pathway activation eventually contribute to the differentiation of muscle precursor cells into the myogenic lineage.

Possible Homo sapiens genes, matched automatically to the figure's text: SMAD5, SMAD1, SMAD4, IRS4, MTOR, GSK3B, ID1
Possible Mus musculus genes, matched automatically to the figure's text: Smad5, Smad1, Smad4, Irs4, Mtor, Gsk3b, Id1
